A drug

Properties:
  Formula: C8H14N4O2
  Exact mass: 198.1117
  Mol weight: 198.22

Efficacy:
  Antianxiety

This drug is Mebicar.
KEGG drug D10508

Cross-references:
  CAS: 10095-06-4
  PubChem: 172232601
